MNXR185688: reaction in the MetaNetX namespace

Reaction: PigG-pyrrole-2-carboxylate (MNXM1100975) = PigJ-pyrrole-2-carboxylate (MNXM1101008)
Mass and charge balanced.
Compounds:
- PigG-pyrrole-2-carboxylate (MNXM1100975; seedM:cpd36123), C19H29N4O9PS*2, charge 0, SMILES [*][NH2+][C@@H](COP(=O)([O-])OCC(C)(C)[C@@H](O)C(=O)NCCC(=O)NCCSC(=O)C1=CC=CN1)C([*])=O
- PigJ-pyrrole-2-carboxylate (MNXM1101008; seedM:cpd36341), C19H29N4O9PS*2, charge 0, SMILES [*][NH2+][C@@H](COP(=O)([O-])OCC(C)(C)[C@@H](O)C(=O)NCCC(=O)NCCSC(=O)C1=CC=CN1)C([*])=O

The same reaction in each source database:
- ModelSEED rxn44373: PigG-pyrrole-2-carboxylate = PigJ-pyrrole-2-carboxylate
